OptFlux repository model AraGEM: Glycine transport
Organism: Arabidopsis thaliana
1 reaction.

reaction | equation | compartment | EC | gene rule | PMID
TCX1 | Glycine_c [cytosol] ⇌ Glycine_x [peroxisome] | several | - | - | -